Alpinia offcinarum rhizome (JP19)
KEGG drug D06801

## Properties
* Source: Alpinia officinarum
* Component: Kaempferide, Galangin, 1,8-Cineole, Pinene, Eugenol, Kaempferol, Diarylheptanoids, Methyl cinnamate, alpha-Cadinene, Galangol, Alpinin

## Efficacy
* Analgesic, Stomachic

## Classification
* Therapeutic category of drugs in Japan > 5  Crude drugs and Chinese medicine formulations > 51  Crude drugs > 510  Crude drugs > 5100  Crude drugs
* Risk category of Japanese OTC drugs > Third-class OTC drugs > Crude drugs > Alpinia offcinarum rhizome
* Traditional Chinese Medicine in Japan > Crude drugs > Drugs for warming the interior > Drugs for warming the interior
* Crude drugs > Monocot plants > Zingiberaceae (ginger family)
* Drugs listed in the Japanese Pharmacopoeia > Crude drugs

## Comment
* Zingiberaceae (ginger family) Alpinia Officinarum Rhizome
* Major component: Cineole
* Therapeutic category: 5100
* Product: D06801<JP>

## Cross-references
* PubChem: 47208452
